Phenols
Homo sapiens, Comparative Toxicogenomics Database, MeSH D010636

Phenols results in increased expression of mRNA:
- CYP1A1, EPHX1, NR0B1 (PMID 23561572)

Phenols results in decreased expression of mRNA:
- MIR142 (PMID 26090578)

Phenols affects the expression of mRNA:
- MIR15A (PMID 26090578)

Phenols results in decreased susceptibility to protein:
- VEGFA (PMID 16580641)

Interactions in context:
- ABCB1 gene SNP results in increased susceptibility to Phenols analog (PMID 23874772)
- Phenols analog binds to and results in increased activity of ESR1 protein (PMID 15952375)
- Phenols binds to and results in decreased activity of IDH1 protein mutant form (PMID 25391653)
- [[Environmental Pollutants results in increased abundance of Phenols] which results in increased abundance of bisphenol A] which results in decreased methylation of KISS1 gene (PMID 36657687)
- Phenols inhibits the reaction [VEGFA protein results in increased phosphorylation of MAPK1 protein] (PMID 16580641)
- Phenols inhibits the reaction [VEGFA protein results in increased phosphorylation of MAPK3 protein] (PMID 16580641)
- Phenols binds to and results in decreased activity of NR1I3 protein alternative form (PMID 20869355)
- Phenols binds to and results in increased activity of NR1I3 protein alternative form (PMID 20869355)
- Phenols inhibits the reaction [Arachidonic Acid results in increased expression of SOD2 mRNA] (PMID 12031898)

Effects on cell and tissue processes:
- Phenols affects regulation of miRNA-mediated gene silencing, in Placenta (PMID 26090578)
- [Phenols results in increased abundance of 2,3-bis(3'-hydroxybenzyl)butyrolactone] which results in decreased thelarche, in Breast (PMID 26335517)
- [Phenols results in increased abundance of 2,5-dichlorophenol] which results in increased thelarche, in Breast (PMID 26335517)
- [Phenols results in increased abundance of oxybenzone] which results in decreased thelarche, in Breast (PMID 26335517)
- [Phenols results in increased abundance of Triclosan] which results in increased thelarche, in Breast (PMID 26335517)
